Invertebrate olfactory transduction cascade: In invertebrates, the ORs are 7 transmembrane domain receptors, which associate with a co-receptor, Orco
Transduction and Adaptation Mechanisms in the Cilium or Microvilli of Photoreceptors and Olfactory Receptors From Insects to Humans. Fatima Abbas, et al. Front Cell Neurosci. 2021;15:662453. PMC8046925, F5

The invertebrate olfactory transduction cascade: In invertebrates, the ORs are 7 transmembrane domain receptors, which associate with a co-receptor, Orco. Upon binding of an odorant (step 1), the OR/Orco co-receptor channel pore opens, allowing the influx of cations, Ca2+ and Na+ (step 2). It is possible that a G protein mediated pathway regulates the sensitivity of the channels, odorant binding activates Gs (step 3). The Gsα subunit then in turn activates adenylyl cyclase to create cAMP from ATP, which may mediate sensitization of the odorant response (step 4). Phosphorylation by PKC of the Orco receptor may mediate the olfactory neuron sensitization (step 3).
